Organism: Homo sapiens
Source: CSPA celltype, cell type

Members (411):
- ABCC5, ACKR3, ACP2, ADAM10, ADAM15, ADAM17, ADCY9, ADGRE5, ADGRG1, ADGRL2, ADGRL4, ADORA1, AEBP1, AGRN, ALCAM, AMIGO1, AMIGO2, ANO6, ANTXR1, APLNR, APLP2, APMAP, ASAH1, ASPH, ATG9A, ATP1B1, ATP1B2, ATP1B3, ATP6AP1, ATP6V0A2, ATRAID, ATRN, AXL, BCAM, BMP1, BPNT2, BSG, BST2, BTD, C1orf159, C4A, CACNA2D1, CACNA2D2, CADM1, CADM3, CADM4, CALR, CD109, CD151, CD1D
- CD200, CD274, CD276, CD40, CD44, CD46, CD47, CD55, CD58, CD59, CD63, CD70, CDH13, CDH2, CELSR2, CEMIP2, CHST12, CLDND1, CLMP, CLN5, CLPTM1, CLPTM1L, CLU, CNNM4, CNTFR, CNTNAP1, CNTNAP2, COL11A1, COL12A1, COL1A1, COL5A1, COL5A2, COL6A1, COL6A2, COL6A3, COLEC12, COLGALT1, CPD, CPM, CREG1, CRLF1, CRTAP, CSPG4, CSPG5, CTSA, CTSC, CTSD, CTSL, CXADR, DCBLD1
- DCBLD2, DCHS1, DKK3, DSG2, ECE1, EDEM3, EFNB1, EFNB3, EGFR, ELFN1, ELFN2, EMB, EMC1, EMP3, ENPP1, EPHA2, EPHB2, EPHB3, ERAP1, ERGIC2, ERO1A, ERO1B, F2R, F3, F5, FAM171A1, FAM171A2, FAM174A, FAM234A, FAP, FAS, FAT1, FBN1, FBN2, FGA, FGFRL1, FKBP10, FKBP7, FKBP9, FN1, FOLR1, FSTL1, GAA, GBA1, GGT1, GLB1, GLG1, GNPTAB, GNS, GOLIM4
- GOLM1, GOLM2, GPC1, GPNMB, GPR107, GPR155, GPR39, GRN, GUSB, GXYLT1, HEG1, HEXA, HGSNAT, HNRNPK, HPX, HS2ST1, HSP90B1, HSPA13, HSPG2, HYOU1, ICAM5, ICOSLG, IFNGR1, IGF1R, IGF2R, IGLON5, IGSF3, IKBIP, IL17RA, IL6ST, INSR, INTS12, ITFG1, ITGA1, ITGA2, ITGA3, ITGA5, ITGA6, ITGA7, ITGAV, ITGB1, ITGB2, ITGB3, ITGB5, ITPRIP, JAG1, JAM2, JAM3, KIRREL1, L1CAM
- LAMA1, LAMA5, LAMB1, LAMC1, LAMP1, LAMP2, LGALS3BP, LGMN, LMAN2, LMAN2L, LMBRD1, LMF2, LNPEP, LOX, LRP1, LRRC15, LRRC4B, LRRC8A, LRRN1, LSAMP, LTBR, M6PR, MAN2A1, MAN2B1, MCAM, MEGF8, MELTF, MFGE8, MGAT4B, MICA, MINPP1, MPO, MPZL1, MRC2, MUC16, MXRA8, NCAM1, NCEH1, NCSTN, NECTIN1, NEGR1, NEO1, NFASC, NPC1, NPTN, NRP1, NTM, NUP210, OLFML3, ORM1
- OSMR, P3H1, P3H4, P4HA1, P4HA2, PA2G4, PACC1, PBXIP1, PCDH7, PCDHGB1, PCDHGC3, PCYOX1, PDGFRB, PFN1, PIGN, PIGS, PIGT, PKD2, PLAU, PLAUR, PLBD2, PLOD1, PLOD2, PLOD3, PLPP2, PLXNA1, PLXNB1, PLXNB2, PLXND1, PODXL, POFUT2, POGLUT3, PON2, PPIB, PPT1, PRNP, PROCR, PSAP, PTGFRN, PTK7, PTPRG, PTPRJ, PTPRK, PTPRM, PVR, RCN1, RFNG, RHBDF2, RPLP2, RPN1
- RTN4R, RYR3, S1PR2, S1PR3, SCAP, SCARA3, SCARB1, SCARB2, SCN2B, SDK1, SDK2, SEL1L, SEL1L3, SEMA4C, SEMA4D, SEMA7A, SERINC1, SERPINA1, SERPING1, SERPINH1, SEZ6L2, SGCE, SIL1, SIRPA, SLC11A2, SLC12A2, SLC15A4, SLC19A1, SLC19A2, SLC1A4, SLC1A5, SLC22A4, SLC26A2, SLC29A1, SLC29A2, SLC2A1, SLC2A4, SLC36A4, SLC39A10, SLC39A14, SLC39A6, SLC3A2, SLC43A3, SLC44A1, SLC44A2, SLC46A1, SLC5A3, SLC6A9, SLC7A1, SLC9A7
- SLCO3A1, SLITRK4, SMPDL3B, SORCS1, SORT1, SPPL2A, SPPL2B, SSR2, ST3GAL1, STIM1, STT3A, STT3B, SUCO, SUMF1, SUN2, SUSD5, SV2A, SYPL1, TBXA2R, TENM2, TENM3, TFRC, TGFB1, THBS1, THY1, TIMP1, TM2D1, TM2D3, TM9SF1, TM9SF3, TMED4, TMED9, TMEM106B, TMEM181, TMEM259, TMEM30A, TMEM63B, TMEM63C, TMEM87A, TMEM87B, TMEM9, TMX3, TNC, TNFRSF8, TOR1AIP2, TOR1B, TPBG, TPP1, TRAP1, TSPAN13
- TSPAN3, TSPAN6, TTC17, TTYH3, TXNDC15, UGT8, UNC5B, VASN, VIM, VTN, ZNF844

Category: U2OS